Ufl1 (MGI:MGI:1914740)
Organism: Mus musculus
Type: Gene Ontology causal activity model

Annotated activities:
- Ufl1 acts causally upstream of or within regulation of protein localization [sequence orthology: PMID 20531390]
- Ufl1 acts causally upstream of or within protein ufmylation [sequence orthology: PMID 23152784]
- Ufl1 acts causally upstream of or within response to L-glutamate [mutant phenotype: PMID 20531390]
- Ufl1 acts causally upstream of or within regulation of gene expression [mutant phenotype: PMID 20531390]
- Ufl1 acts causally upstream of or within response to endoplasmic reticulum stress [sequence orthology: PMID 23152784]
- Ufl1 acts causally upstream of or within positive regulation of glial cell proliferation [direct assay: PMID 20531390]
- Ufl1 acts causally upstream of or within regulation of proteasomal ubiquitin-dependent protein catabolic process [sequence orthology: GO_REF:0000008]
- Ufl1 acts causally upstream of or within positive regulation of cell population proliferation [sequence orthology: PMID 20531390]
Other statements:
- Ufl1 (located in cytoplasm) [direct assay: PMID 20531390]
- Ufl1 (located in endoplasmic reticulum membrane) [sequence orthology: PMID 20531390]
- Ufl1 (located in endoplasmic reticulum) [sequence orthology: PMID 20531390]
- Ufl1 (located in neuron projection) [direct assay: PMID 20531390]
- Ufl1 (part of protein-containing complex) [sequence orthology: PMID 20531390]